ceric oxide
Rattus norvegicus, Comparative Toxicogenomics Database, MeSH C030583

Ceric oxide results in increased expression of mRNA:
- Birc5, Ccl11, Ccl17, Ccl2, Ccl22, Ccl24, Ccl3, Ccl4, Ccl7, Ccl9, Ccr2, Cx3cl1, Cxcr2, Cxcr3, Fabp4, Il1a, Il1b, Il1rn, Il2rg, Lpo, Mmp12, Mpo, Msh5, Ncf2, Noxo1, Opcml, Pf4, Smug1 (PMID 29463257)

Ceric oxide results in decreased expression of mRNA:
- Brca1, Cd40lg, Cxcl12, Cxcr5, Epx, Gclc, Gclm, Gpx2, HBA1, Il2rb, Mutyh, Ncf2, Ngb, Spp1, Txnip (PMID 29463257)

Ceric oxide affects the expression of mRNA:
- Alb, Ccl20, Cx3cr1, Cxcl9, Cyp1b1, Exo1, Lig4, Osm, Scd, Tnfsf4 (PMID 29463257)

Ceric oxide results in increased expression of protein:
- Il1b, Il6, Tnf (PMID 21624445)
- Lpo, Mmp12 (PMID 29463257)

Ceric oxide results in decreased expression of protein:
- Alb (PMID 22072870)

Ceric oxide affects the expression of protein:
- Cat (PMID 20457660)

Ceric oxide results in increased secretion of protein:
- Ccl2 (PMID 29463257)

Effects on cell and tissue processes:
- ceric oxide results in increased DNA modification, in Lung, Macrophages (PMID 29463257)
- ceric oxide results in increased DNA modification, in Lung (PMID 29463257)
- [ceric oxide results in increased DNA modification] which results in increased abundance of 7,8-dihydro-8-oxoguanine, in Lung (PMID 29463257)
- [ceric oxide results in increased DNA modification] which results in increased expression of H2AX protein modified form, in Lung (PMID 29463257)
- ceric oxide results in increased positive regulation of cell population proliferation, in Lung, Macrophages (PMID 29463257)
- ceric oxide results in increased positive regulation of lymphocyte chemotaxis, in Lung (PMID 29463257)
- ceric oxide results in increased positive regulation of neutrophil extravasation, in Lung (PMID 29463257)
- ceric oxide results in increased positive regulation of phagocytosis, in Lung, Macrophages (PMID 29463257)
